pentalenate (cpd26621) in ModelSEED biochemistry

formula C15H21O3, charge -1, mass 250.0; SMILES C[C@@H]1CC[C@H]2C(C(=O)[O-])=CC3[C@@H](O)C(C)(C)C[C@]312; InChIKey WBLTVUMJMJIOGQ-SQNUXNPBSA-M

Synonyms: pentalenic acid

MetaCyc CPDMETA-13643

Formed in:
- NADPH + O2 + H+ + 1-deoxypentalenate => H2O + NADP + pentalenate (rxn27008, EC 1.14.13.-)
- O2 + 2 H+ + 1-deoxypentalenate + 2 Reduced-ferredoxins <=> H2O + pentalenate + 2 Oxidized-ferredoxins (rxn46700, EC 1.14.15.11)